# CREBBP (CREB binding lysine acetyltransferase)

Organism: Homo sapiens
Source: iPTMnet

Substrates (acetylation sites) (3):
- NCOA3 (nuclear receptor coactivator 3): K616 (UniProt); K619 (UniProt); K620 (UniProt); PMID 10490106
- NFE2L2 (NFE2 like bZIP transcription factor 2): K596 (UniProt); K599 (UniProt); PMID 21196497
- ITPK1 (inositol-tetrakisphosphate 1-kinase): K340 (UniProt); K383 (UniProt); K410 (UniProt); PMID 22308441
